macrobrevin biosynthetic gene cluster from Brevibacillus sp. Leaf182 (MIBiG BGC0001470)

Organism: Brevibacillus sp. Leaf182 (NCBI taxon 1736290)
Biosynthetic class: PKS, Trans-AT type I
Locus: LMPN02000017.1, positions 223174-318348. Evidence linking the locus to the compound: Knock-out studies
Annotation: completeness complete, quality questionable.

Compounds
- macrobrevin: C42H66O6, 666.4859 Da; SMILES CCC(C)C(O)/C=C/C(C)=C/C=C/C(C)CC(C)C(O1)CC(O)C(C)/C=C/C=C/C(C)C/C=C(C)/C(O)/C=C/CC(O)C(C)/C=C/C1=O; bioactivity: antibacterial; structure evidence: NMR; Mass spectrometry

Genes, in cluster order
- breO (ASG16_007415, RAT98517.1; 4773 aa, - strand): trans-acyltransferase polyketide synthase. role: scaffold biosynthesis; domain order PKS_DH2 - ACP - PKS_KS(Trans-AT-KS) - Trans-AT_docking - PKS_KR - cMT - PKS_PP - PKS_KS(Trans-AT-KS) - Trans-AT_docking - PKS_DH2 - PKS_KR - PKS_PP - PKS_KS(Trans-AT-KS) - Trans-AT_docking - ACP - Thioesterase
- breN (ASG16_007420, RAT98518.1; 3450 aa, - strand): trans-acyltransferase polyketide synthase. role: scaffold biosynthesis; domain order cMT - PP-binding - PKS_KS(Trans-AT-KS) - Trans-AT_docking - PKS_KR - PKS_PP - PKS_KS(Trans-AT-KS) - Trans-AT_docking - PKS_KR - PP-binding - PKS_KS(Trans-AT-KS)
- breM (ASG16_007425, RAT98519.1; 1934 aa, - strand): trans-acyltransferase polyketide synthase. role: scaffold biosynthesis; domain order PKS_ER - PKS_KS(Trans-AT-KS) - Trans-AT_docking - PKS_DH2 - PKS_KR - PP-binding
- breL (ASG16_007430, RAT98520.1; 248 aa, - strand): enoyl-CoA hydratase. role: scaffold biosynthesis; domain order ECH
- breK (ASG16_007435, RAT98521.1; 254 aa, - strand): enoyl-CoA hydratase. role: scaffold biosynthesis; domain order ECH
- breJ (ASG16_007440, RAT98522.1; 416 aa, - strand): 3-hydroxy-3-methylglutaryl-ACP synthase. role: scaffold biosynthesis
- breI (ASG16_007445, RAT98523.1; 412 aa, - strand): polyketide beta-ketoacyl:ACP synthase. role: scaffold biosynthesis; domain order PKS_KS(Iterative-KS)
- breH (ASG16_007450, RAT98524.1; 80 aa, - strand): acyl carrier protein. role: scaffold biosynthesis; domain order PP-binding
- breG (ASG16_007455, RAT98525.1; 4469 aa, - strand): trans-acyltransferase polyketide synthase. role: scaffold biosynthesis; domain order cMT - ACP_beta - PKS_KS(Trans-AT-KS) - Trans-AT_docking - PKS_DH2 - PKS_KR - PKS_PP - PKS_KS(Trans-AT-KS) - Trans-AT_docking - PKS_DH2 - PKS_KR - PKS_PP - PKS_KS(Trans-AT-KS) - Trans-AT_docking - ACP_beta - ACP_beta
- breF (ASG16_007460, RAT98526.1; 1843 aa, - strand): trans-acyltransferase polyketide synthase. role: scaffold biosynthesis; domain order PKS_KR - PKS_PP - PKS_KS(Trans-AT-KS) - Trans-AT_docking - PKS_KR - PP-binding
- breE (ASG16_007465, RAT98527.1; 5248 aa, - strand): trans-acyltransferase polyketide synthase. role: scaffold biosynthesis; domain order PKS_DH2 - ACP - PKS_KS(Trans-AT-KS) - Trans-AT_docking - PKS_DH2 - PP-binding - cMT - ACP_beta - PKS_ER - PKS_KS(Trans-AT-KS) - Trans-AT_docking - PKS_DH2 - PKS_KR - cMT - ACP - PKS_ER - PKS_KS(Trans-AT-KS) - Trans-AT_docking
- breD (ASG16_007470, RAT98528.1; 2635 aa, - strand): trans-acyltransferase polyketide synthase. role: scaffold biosynthesis; domain order cMT - ACP_beta - PKS_KS(Trans-AT-KS) - Trans-AT_docking - PKS_DH2 - PKS_KR - PKS_PP - PKS_KS(Trans-AT-KS)
- breC (ASG16_007475, RAT98529.1; 3245 aa, - strand): trans-acyltransferase polyketide synthase. role: scaffold biosynthesis; domain order cMT - ACP - PKS_KS(Trans-AT-KS) - Trans-AT_docking - PKS_DH2 - PKS_KR - PKS_PP - PKS_KS(Trans-AT-KS) - Trans-AT_docking - PKS_KR - PP-binding
- breB (ASG16_007480, RAT98530.1; 1519 aa, - strand): trans-acyltransferase polyketide synthase. role: scaffold biosynthesis (shown by knock-out); domain order PKS_KS(Trans-AT-KS) - Trans-AT_docking - PKS_DH2 - PKS_KR - PP-binding
- breA (ASG16_007485, RAT98531.1; 1099 aa, - strand): acyltransferase acyltransferase 2-Nitropropane dioxygenase (NPD)-like domain. role: scaffold biosynthesis; domain order PKS_AT - PKS_AT

Assembly line
Module 1 on breB, breC (PKS trans at): ketosynthase - dehydratase - ketoreductase - methyltransferase - ACP
Module 2 on breC (PKS trans at): ketosynthase - dehydratase - ketoreductase - ACP
Module 3 on breC, breD (PKS trans at): ketosynthase - ketoreductase - methyltransferase - ACP
Module 4 on breD (PKS trans at): ketosynthase - dehydratase - ketoreductase - ACP
Module 5 on breD, breE (PKS trans at): ketosynthase - dehydratase - ACP
Module 6 on breE (PKS trans at): ketosynthase - dehydratase - methyltransferase - ACP
Module 7 on breE (PKS trans at): ketosynthase - dehydratase - ketoreductase - enoylreductase - methyltransferase - ACP
Module 8 on breE (PKS trans at): ketosynthase
Module 9 on breF (PKS trans at starter): ketoreductase - ACP
Module 10 on breF, breG (PKS trans at): ketosynthase - ketoreductase - methyltransferase - ACP
Module 11 on breG (PKS trans at): ketosynthase - dehydratase - ketoreductase - ACP
Module 12 on breG (PKS trans at): ketosynthase - dehydratase - ketoreductase - ACP
Module 13 on breG (PKS trans at): ketosynthase - ACP - ACP
Module 14 on breM, breN (PKS trans at): ketosynthase - dehydratase - ketoreductase - methyltransferase - ACP
Module 15 on breN (PKS trans at): ketosynthase - ketoreductase - ACP
Module 16 on breN (PKS trans at): ketosynthase - ketoreductase - ACP
Module 17 on breN, breO (PKS trans at): ketosynthase - dehydratase - ACP
Module 18 on breO (PKS trans at): ketosynthase - ketoreductase - methyltransferase - ACP
Module 19 on breO (PKS trans at): ketosynthase - dehydratase - ketoreductase
Module 20 on breO (PKS trans at): ketosynthase - thioesterase - ACP

Operon: breJ, breC, breG, breL, breM, breA, breN, breH, breB, breO, breK, breF, breD, breI, breE

References: PMID 30038309